MNXR200645: acyl-Kdo2-lipid IVA acyltransferase

Reaction: alpha-Kdo-(2->4)-alpha-Kdo-(2->6)-(octadecanoyl)-lipid IVA (H. pylori) (MNXM1560200) + O-(S-tetradecanoylpantetheine-4'-phosphoryl)-L-serine residue (MNXM728549) = alpha-D-Kdo-(2->4)-alpha-D-Kdo-(2->6)-lipid A (H. pylori) (MNXM1560201) + a soluble [acyl-carrier protein] (MNXM740695)
Mass and charge balanced.
EC numbers: 2.3.1.243 (acyl-Kdo2-lipid IVA acyltransferase)

The same reaction in each source database:
- MetaCyc RXN2DNV-7: a myristoyl-[acp] + alpha-Kdo-(2->4)-alpha-Kdo-(2->6)-(octadecanoyl)-lipid IVA (H. pylori) => alpha-D-Kdo-(2->4)-alpha-D-Kdo-(2->6)-lipid A (H. pylori) + a soluble [acyl-carrier protein]
